Organism: Arabidopsis thaliana
Source: ATRM (Arabidopsis Transcriptional Regulatory Map)

Activated targets (1):
- IKU2 (AT3G19700), Leucine-rich repeat protein kinase family protein: PMID 19141706, 20406407, 16293693, 16330781

Regulon: WRKY10 regulon
Regulator gene: AT1G55600, WRKY DNA-binding protein 10
